Causal activity model. Organism: Danio rerio.

1. activity of paqr9 [mutant phenotype: PMID 39643858]
   is causally upstream of or within egg chorion assembly [mutant phenotype: PMID 39643858]

Gene products: paqr9

Model: Egg chorion assembly enabled by paqr9 Drer